LPS-TLR4 activates the NFKB signaling pathway
Potential of Omega-3 Polyunsaturated Fatty Acids in Managing Chemotherapy- or Radiotherapy-Related Intestinal Microbial Dysbiosis. Yue Zhang, et al. Adv Nutr. 2019 Jan;10(1):133-147. PMC6370266, F1

LPS-TLR4 activates the NF-κB signaling pathway. During this process, MyD88 is recruited to TLR4. Then, IRAKs and TRAF6 are activated step by step. Herein, TRAF6 activates the TAK1 molecule, which is essential for subsequent activation of the IKK complex. The IKK complex can phosphorylate the IκB molecule, which ultimately undergoes ubiquitination and degradation. Then, the NF-κB, consisting of the subunits p50 and p65, will translocate into the nucleus to initiate the transcriptions of genes encoding IL-1β, IL-6, and TNF-α. IKK, inhibitor of κB kinase; IRAK, IL-1 receptor–associated kinase; I-κB, inhibitor of κB; MyD88, myeloid differentiation factor 88; NEMO, NF-κB essential modulator; P, phosphorylation; TAK1, TGF-β–activated kinase 1; TLR4, Toll-like receptor 4; TRAF6, TNF receptor–associated factor 6; Ub, ubiquitination; ↑, increase.

Candidate Homo sapiens genes, from OCR of the figure and alias matching: MYD88, TRAF6, NEB, TNF, TLR4, IL1B
